ADRA2B (adrenergic, alpha-2B-, receptor)
Signalling relations curated in SPIKE. Organism: Homo sapiens.

Member of: Rhodopsin-alpha (family)